2-Decarboxytetrangomycin (cpd09190) in ModelSEED biochemistry

formula C20H13O7, charge -1, mass 365.0

KEGG C12438

Consumed in:
- H+ + 2-Decarboxytetrangomycin <=> CO2 + Tetrangomycin (rxn04484)
- 2-Decarboxytetrangomycin <=> Fridamycin E (rxn04554)